Pathway figure: Magnetic resonance nanoprobe with STING activation character collaborates with platinum-based drug for enhanced tumor immunochemotherapy
Paper: PMC8666035
